Fosinopril Metabolism Pathway (SMP0000594, PW000570)

Organism: Homo sapiens
Category: Metabolite Pathway / Drug Metabolism

Description:
Fosinopril (trade name: Monopril) belongs to the class of drugs known as angiotensin-converting enzyme (ACE) inhibitors and is used primarily to lower high blood pressure (hypertension). This drug can also be used in the treatment of congestive heart failure and type II diabetes. Fosinopril is a prodrug which, following oral administration, undergoes biotransformation in vivo into its active form fosinoprilat via cleavage of its ester group by the liver. Angiotensin-converting enzyme (ACE) is a component of the body's renin–angiotensin–aldosterone system (RAAS) and cleaves inactive angiotensin I into the active vasoconstrictor angiotensin II. ACE (or kininase II) also degrades the potent vasodilator bradykinin. Consequently, ACE inhibitors decrease angiotensin II concentrations and increase bradykinin concentrations resulting in blood vessel dilation and thereby lowering blood pressure.

Proteins:
Angiotensin-converting enzyme (ACE, P12821)

Metabolites:
Fosinopril; Fosinoprilat

Reactions and transport:
1. Fosinopril => Fosinoprilat
2. Transport: Fosinoprilat => Fosinoprilat

Regulation:
Inhibition (-): Fosinoprilat inhibition of Angiotensin-converting enzyme; Fosinoprilat; Angiotensin-converting enzyme (ACE)

Linked pathways:
Fosinoprilat inhibition of Angiotensin-converting enzyme

References:
PMID 9211084, PMID 1649623, PMID 10769174, PMID 10969042